Regulatory role of DEAD/H box helicases in the toll like receptor (TLR) signaling pathway
Role of DEAD/DEAH-box helicases in immunity, infection and cancers. Rex Devasahayam Arokia Balaya, et al. Cell Commun Signal. 2025;23(NA). PMC12178073, F4

Regulatory role of DEAD/H box helicases in the toll like receptor (TLR) signaling pathway. Figure illustrates the specific involvement of various DEAD/H box proteins, such as DDX1, DDX3, DDX21, DDX24, and others, in mediating the signal transduction process initiated by the recognition of pathogen associated molecular patterns (PAMPs), such as DNA and RNA, by endosomal TLRs (TLR7, TLR8, TLR9) and surface TLRs (TLR1, TLR3, TLR4, TLR6). Upon activation by these PAMPs, TLRs recruit helicases either directly or indirectly through adaptor proteins such as MyD88, TRIF, TRAF3, and TRAF6, leading to the downstream activation of transcription factors such as IRF3 and NFκB. This results in the translocation of these transcription factors into the nucleus, culminating in the expression of type I interferon (IFN α/β) genes and proinflammatory cytokines, which are critical for the innate immune response. The dotted lines in this figure indicate indirect interactions or pathways that have not been fully characterized

Automatic matches of the figure's words to Homo sapiens gene names (unchecked): TLR8, TLR7, MYD88, DHX36, TRAF6, TLR9, TLR1, TLR6, TLR4, IRAK1, IRAK4, S100A9, TLR3, DDX21, DDX1, TRAF3, DDX23, TBK1, IRF3, DDX24, IRF7, NFKB1, RELA
